probable acyl carrier protein (PA1869)

Organism: Pseudomonas aeruginosa PAO1
Location: Cytoplasmic
General function: fatty acid biosynthetic process

Gene Ontology:
Process: fatty acid biosynthetic process